Curated chemical-gene interactions, Comparative Toxicogenomics Database
Organism: Tigriopus japonicus

The compound results in increased expression of mRNA:
- HSPB6, HSPD1, HSPH1 (PMID 25058597)
- SOD1, SOD2 (PMID 21550634)
- HSP70 (PMID 18722552)

The compound results in increased activity of protein:
- GSR (PMID 25058597)

Effects on cell and tissue processes:
- the compound results in increased glutathione peroxidase activity (PMID 25058597)
- the compound results in increased glutathione transferase activity (PMID 25058597)
- the compound results in increased superoxide dismutase activity (PMID 25058597)

Compound: Zinc (MeSH D015032)
